Reaction: NAD+ + Cinnamyl alcohol <-> NADH + H+ + Cinnamaldehyde (SABIO-RK)
MetaNetX Reaction: MNXR131487

Arabidopsis thaliana: alcohol dehydrogenase (EC 1.1.1.1).
  - Cinnamyl alcohol + NAD+ => H+ + NADH + Cinnamaldehyde; recombinant; pH 7.5, 25 °C; kcat/Km(Cinnamyl alcohol) 250 M^-1 s^-1, kcat 5.4 s^-1, concentration(NAD+) 0.0024 M, Km(Cinnamyl alcohol) 0.022 M
  - Cinnamyl alcohol + NAD+ => Cinnamaldehyde + H+ + NADH; recombinant; pH 10, 25 °C; Km(Cinnamyl alcohol) 0.0035 M, concentration(NAD+) 0.0024 M, kcat/Km(Cinnamyl alcohol) 5833 M^-1 s^-1, kcat 20.33 s^-1
Homo sapiens: alcohol dehydrogenase (EC 1.1.1.1), ADH5 (P11766). Source: Hydrophobic anion activation of human liver chi chi alcohol dehydrogenase (PMID 2043614).
  - Cinnamyl alcohol + NAD+ => H+ + NADH + Cinnamaldehyde; tissue liver; cofactor Zn2+; rate law Michaelis-Menten; pH 10, 25 °C; kcat/Km(Cinnamyl alcohol) 6133 M^-1 s^-1, concentration(NAD+) 0.0025 M, kcat 2.717 s^-1, Km(Cinnamyl alcohol) 0.00044 M